MNXR115185: adenosylcobinamide kinase

Reaction: adenosylcob(III)inamide + a ribonucleoside 5'-triphosphate = adenosylcob(III)inamide phosphate + a ribonucleoside 5'-diphosphate
Not balanced or not checked.
Compounds:
- adenosylcob(III)inamide (MNXM1103715; chebi:2480), C58H84CoN16O11, charge 1, SMILES CC1=C2N3[C@H]([C@H](CC(N)=O)[C@@]2(C)CCC(=O)NC[C@@H](C)O)[C@]2(C)[N+]4=C(C(C)=C5[N+]6=C(C=C7[N+](=C1[C@@H](CCC(N)=O)C7(C)C)[Co-2]364C[C@H]1O[C@@H](N3C=NC4=C3N=CN=C4N)[C@H](O)[C@@H]1O)[C@@H](CCC(N)=O)[C@]5(C)CC(N)=O)[C@@H](CCC(N)=O)[C@]2(C)CC(N)=O
- a ribonucleoside 5'-triphosphate (MNXM729013; chebi:61557), C5H8O13P3*, charge -4, SMILES [*][C@@H]1O[C@H](COP(=O)([O-])OP(=O)([O-])OP(=O)([O-])[O-])[C@@H](O)[C@H]1O
- adenosylcob(III)inamide phosphate (MNXM1104880; chebi:58502), C58H83CoN16O14P, charge -1, SMILES CC1=C2N3[C@H]([C@H](CC(N)=O)[C@@]2(C)CCC(=O)NC[C@@H](C)OP(=O)([O-])[O-])[C@]2(C)[N+]4=C(C(C)=C5[N+]6=C(C=C7[N+](=C1[C@@H](CCC(N)=O)C7(C)C)[Co-2]364C[C@H]1O[C@@H](N3C=NC4=C3N=CN=C4N)[C@H](O)[C@@H]1O)[C@@H](CCC(N)=O)[C@]5(C)CC(N)=O)[C@@H](CCC(N)=O)[C@]2(C)CC(N)=O
- a ribonucleoside 5'-diphosphate (MNXM735700; chebi:57930), C5H8O10P2*, charge -3, SMILES [*][C@@H]1O[C@H](COP(=O)([O-])OP(=O)([O-])[O-])[C@@H](O)[C@H]1O
EC numbers: 2.7.1.156 (adenosylcobinamide kinase)

The same reaction in each source database:
- MetaCyc 2.7.1.156-RXN: a purine ribonucleoside 5'-triphosphate + adenosylcobinamide => adenosyl-cobinamide phosphate + a purine ribonucleoside 5'-diphosphate + H+
